Organism: Streptococcus pneumoniae TIGR4
Source: RegPrecise 3
Regulator type: Transcription factor
Regulation mode: repressor
Size: 4 genes in 2 operons
Method: comparative genomics reconstruction; positions are relative to the first gene's start codon

Regulated operons:
- prtA. Site: TAAATTAACTAATGTTAATTTT at -194 (score 5.8). Genes: prtA (SP_0641): C5a peptidase precursor (EC 3.4.21.-).
- mntB-mntC-mntA. Site: AAAATTAACTTGACTTAATTTT at -62 (score 6.4). Genes: mntB (SP_1648): Manganese ABC transporter, ATP-binding protein; mntC (SP_1649): Manganese ABC transporter, permease protein; mntA (SP_1650): Manganese ABC transporter, substrate-binding protein.

Regulon: MntR regulon
Biological process: Manganese homeostasis
Effector: Manganese ion, (Mn2+)
Regulator family: DtxR
Regulator locus tag: SP_1638
Regulog: MntR - Streptococcaceae
